Reaction: 7,7',9,9'-tetra-cis-lycopene (MNXM1094326) + 2 an electron-transfer quinol (MNXM162252) = 9,9'-di-cis-zeta-carotene (MNXM2796) + 2 an electron-transfer quinone (MNXM2824)
Mass and charge balanced.

The same reaction in each source database:
- MetaCyc: 9,9'-di-cis-zeta-carotene + 2 an electron-transfer quinone => prolycopene + 2 an electron-transfer quinol
- ModelSEED: 9,9'-Di-cis-zeta-carotene + 2 ETR-Quinones = 7,9,7',9'-Tetra-cis-lycopene + 2 ETR-Quinols

Names: zeta-carotene desaturase; 9,9'-dicis-zeta-carotene desaturase; 9,9'-dicis-zeta-corotene:quinone oxidoreductase; RXN-12242.c; ZDS; 9,9'-di-cis-zeta-carotene desaturase
EC numbers: 1.3.5.6 (9,9'-di-cis-zeta-carotene desaturase)
Source identifiers: MetaCyc RXN-12242, ModelSEED rxn22652
MetaNetX MNXR117435
